Reaction: 1,2-diacyl-sn-glycerol 3-phosphate (MNXM1107828) + ACP (MNXM740696) = 1-Acyl-sn-glycerol 3-phosphate (MNXM728511) + generic acyl-acp for triacylglycerols (MNXM8642)
Not balanced or not checked.
Compounds:
- 1,2-diacyl-sn-glycerol 3-phosphate (MNXM1107828; seedM:cpd11422), C5H5O8P*2, charge -2, SMILES [*]C(=O)OCC(COP(=O)([O-])[O-])OC([*])=O
- ACP (MNXM740696; seedM:cpd11493)
- 1-Acyl-sn-glycerol 3-phosphate (MNXM728511; seedM:cpd00517), C4H6O7P*, charge -2, SMILES [*]C(=O)OC[C@@H](O)COP(=O)([O-])[O-]
- generic acyl-acp for triacylglycerols (MNXM8642; seedM:cpd16597)

The same reaction in each source database:
- ModelSEED: 1-Acyl-sn-glycerol 3-phosphate + generic acyl-acp for triacylglycerols = 1,2-diacyl-sn-glycerol 3-phosphate + ACP

Names: glycerol-3-phosphate acyltransferase; 1-ACYLGLYCEROL-3-P-ACYLTRANSFER-TAG-RXN

Source identifiers: ModelSEED rxn12341
MetaNetX MNXR136917
